Caption: The modular biosynthetic pathway of erinacines. Arrows in red indicate the non-natural process in the formation of erinacines.
Paper: Reconstitution of biosynthetic pathway for mushroom-derived cyathane diterpenes in yeast and generation of new “non-natural” analogues. Ke Ma, et al. Acta Pharm Sin B. 2021 Sep;11(9):2945-2956. PMC8463280, F2
Pathway figure: Reconstitution of biosynthetic pathway for mushroom-derived cyathane diterpenes in yeast and generation of new “non-natural” analogues
